HrcA regulon
Loktanella vestfoldensis SKA53, RegPrecise 3

Biological process: Heat shock response
Effector: Heat shock
Regulator family: HrcA
Regulator locus tag: SKA53_11838
Regulog: HrcA - Rhodobacterales
Regulator type: Transcription factor
Regulation mode: repressor
Size: 2 genes in 1 operons
Method: comparative genomics reconstruction; positions are relative to the first gene's start codon

Regulated operons:
- groS-groL. Site: TTGGCACTCGGACTGGCTGAGTGCTAA at -60 (score 7.1). Genes: groS (SKA53_08661): Heat shock protein 60 family co-chaperone GroES; groL (SKA53_08666): Heat shock protein 60 family chaperone GroEL.
